Peptidoglycan recycling in Staphylococcus epidermidis (strain ATCC 35984 / DSM 28319 / BCRC 17069 / CCUG 31568 / BM 3577 / RP62A)

Class: Cell wall biogenesis

Member: PTS system MurNAc-GlcNAc-specific EIIBC component, gene SERP1900, UniProt Q5HLT2, EC 2.7.1.-
  N-acetyl-beta-D-muramate-(1->4)-N-acetyl-D-glucosamine(out) + N(pros)-phospho-L-histidyl-[protein] => 6-phospho-N-acetyl-beta-D-muramate-(1->4)-N-acetyl-D-glucosamine(in) + L-histidyl-[protein] [RHEA:66784]
  Location: Cell membrane; Multi-pass membrane protein
  Function: The phosphoenolpyruvate-dependent sugar phosphotransferase system (sugar PTS), a major carbohydrate active transport system, catalyzes the phosphorylation of incoming sugar substrates concomitantly with their translocation across the cell membrane. This system is involved in the uptake and phosphorylation of MurNAc-GlcNAc, the principle peptidoglycan turnover product of S.aureus, yielding cytoplasmic MurNAc 6P-GlcNAc.
  Evidence for the pathway: by similarity
